# L-aspartate(1-)
Type: small molecule
Organism: Homo sapiens
Identifier: CHEBI:29991

Targets:
- L-aspartate(1-) (small molecule) up-regulates the quantity of AMP (small molecule) as its precursor. PMID 29084849
- L-aspartate(1-) (small molecule) up-regulates the quantity of L-asparagine zwitterion (small molecule) as its precursor. PMID 29084849
- L-aspartate(1-) (small molecule) up-regulates the quantity of L-glutamate(1-) (small molecule) as its precursor. PMID 29084849, PMID 26003525, PMID 31422819
- L-aspartate(1-) (small molecule) up-regulates the quantity of N(6)-(1,2-dicarboxylatoethyl)-AMP(4-) (small molecule) as its precursor. PMID 10496970
- L-aspartate(1-) (small molecule) up-regulates the quantity of N-acetyl-L-aspartate(2-) (small molecule) as its precursor. PMID 19524112
- L-aspartate(1-) (small molecule) up-regulates the quantity of N-carbamoyl-L-aspartate(2-) (small molecule) as its precursor. PMID 28552578
- L-aspartate(1-) (small molecule) up-regulates the quantity of SAICAR(4-) (small molecule) as its precursor. PMID 33179964
- L-aspartate(1-) (small molecule) up-regulates the quantity of beta-alanine zwitterion (small molecule) as its precursor. PMID 22718265